Model for RPW8-Mediated SHL, HR, and Resistance.In this model, the recognition of Erysiphe pathogens by RPW8 triggers defense responses via a SA-dependent pathway (), leading to SA accumulation
Enhanced Transcription of the Arabidopsis Disease Resistance Genes RPW8.1 and RPW8.2 via a Salicylic Acid–Dependent Amplification Circuit Is Required for Hypersensitive Cell Death. Shunyuan Xiao, et al. Plant Cell. 2003 Jan;15(1):33-45. PMC143449, F6

Model for RPW8-Mediated SHL, HR, and Resistance.In this model, the recognition of Erysiphe pathogens by RPW8 triggers defense responses via a SA-dependent pathway (), leading to SA accumulation. Increased SA further enhances the expression of RPW8.1 and RPW8.2 via a feedback amplification circuit, leading to HR and resistance or SHL. Environmental conditions that suppress this amplification circuit suppress HR and disease resistance or SHL.
